NAD(+) biosynthesis in Rhizobium johnstonii (strain DSM 114642 / LMG 32736 / 3841) (Rhizobium leguminosarum bv. viciae)

Class: Cofactor biosynthesis

Sub-pathway: deamido-NAD(+) from nicotinate D-ribonucleotide
Step 1 of 1: Probable nicotinate-nucleotide adenylyltransferase, gene nadD (RL4684), UniProt Q1MA73, EC 2.7.7.18
  nicotinate beta-D-ribonucleotide + ATP + H(+) = deamido-NAD(+) + diphosphate [RHEA:22860]
  Evidence for the pathway: by sequence model
